AMP deaminase 1 (AMP deaminase, AMPD3, UniProt E1BA23)

Organism: not recorded
EC: 3.5.4.6
Copies in the complex: 4

Reactions catalysed
Adenosine monophosphate + Water <=> Inosinic acid + Ammonia